# (GlcNAc)1 (LFuc)1 (Ser/Thr)1
KEGG glycan G13053

Properties
* Mass: 349.3 (Ser/Thr)
* Composition: (GlcNAc)1 (LFuc)1 (Ser/Thr)1
